A KEGG ortholog group

## Reactions catalysed
- Anthranilate + Oxygen + NADH + H+ <=> Catechol + Ammonia + CO2 + NAD+ (R00823)
- Anthranilate + Oxygen + NADPH + H+ <=> Catechol + Ammonia + CO2 + NADP+ (R00825)

## Pathways
- Aminobenzoate degradation (map00627)
- Metabolic pathways (map01100)
- Microbial metabolism in diverse environments (map01120)

## Modules
- Anthranilate degradation, anthranilate => catechol (M00637)

## Functional classification
- Enzymes > 1. Oxidoreductases > 1.14  Acting on paired donors, with incorporation or reduction of molecular oxygen > 1.14.12  With NADH or NADPH as one donor, and incorporation of two atoms of oxygen into the other donor > 1.14.12.1  anthranilate 1,2-dioxygenase (deaminating, decarboxylating)
- Dioxygenases [br01602.html] > Dioxygenases in aromatic ring cleavage

The ortholog described above: anthranilate 1,2-dioxygenase (deaminating, decarboxylating) large subunit
KEGG ortholog K05599
Symbol: antA
EC: 1.14.12.1

## Genes in model organisms
- Pseudomonas aeruginosa PAO1: antA

## Cross-references
- COG: COG4638
- GO: 0018618

## References
- Eby DM et al. Characterization and evolution of anthranilate 1,2-dioxygenase from Acinetobacter sp. strain ADP1. J Bacteriol 183:109-18 (2001) doi:10.1128/JB.183-1.109-118.2001
